Eef1d: innate immunity interactions
Curated in InnateDB. Organism: Mus musculus.

Cd40 physically associates with Eef1d (physical association). anti bait coimmunoprecipitation, T cell, spleen, PMID 22685601